Sftpd: innate immunity interactions
Curated in InnateDB. Organism: Mus musculus.

Complex of 3 interactors (physical association; Sftpd dna). electrophoretic mobility supershift assay, epithelial cell, lung, PMID 15173172